RHEA:46200: 5alpha-androstane-3beta,17beta-diol + reduced [NADPH--hemoprotein reductase] + O2 = 5alpha-androstane-3beta,6alpha,17beta-triol + oxidized [NADPH--hemoprotein reductase] + H2O + H(+)

Left side:
- 5alpha-androstane-3beta,17beta-diol [5α-androstane-3β,17β-diol]: CHEBI:18329; formula C19H32O2, charge 0; SMILES C[C@]12CC[C@H](O)C[C@@H]1CC[C@@H]1[C@@H]2CC[C@]2(C)[C@@H](O)CC[C@@H]12
- reduced [NADPH--hemoprotein reductase]: GENERIC:11964; reactive part FMNH2 (CHEBI:57618)
- O2 [dioxygen]: CHEBI:15379; formula O2, charge 0; SMILES O=O
Right side:
- 5alpha-androstane-3beta,6alpha,17beta-triol [5α-androstane-3β,6α,17β-triol]: CHEBI:85809; formula C19H32O3, charge 0; SMILES C[C@]12CC[C@H](O)C[C@@H]1[C@@H](O)C[C@@H]1[C@@H]2CC[C@]2(C)[C@@H](O)CC[C@@H]12
- oxidized [NADPH--hemoprotein reductase]: GENERIC:11965; reactive part FMN (CHEBI:58210)
- H2O [water]: CHEBI:15377; formula H2O, charge 0; SMILES O
- H(+) [hydron]: CHEBI:15378; formula H, charge 1; SMILES [H+]
Reaction SMILES (left to right): [H][C@@]12CC[C@]3([H])[C@]([H])(CC[C@]4(C)[C@@H](O)CC[C@@]34[H])[C@@]1(C)CC[C@H](O)C2.CC1=C(C)C=C2C(=C1)NC1=C(NC(=O)NC1=O)N2C[C@H](O)[C@H](O)[C@H](O)COP(=O)([O-])[O-].O=O>>[H][C@@]12C[C@H](O)[C@@]3([H])C[C@@H](O)CC[C@]3(C)[C@@]1([H])CC[C@]1(C)[C@@H](O)CC[C@@]21[H].CC1=C(C)C=C2C(=C1)/N=C1/C(=O)[N-]C(=O)N=C1N2C[C@H](O)[C@H](O)[C@H](O)COP(=O)([O-])[O-].[H]O[H].[H+]
Status: approved, chemically balanced.

Enzymes curated in Swiss-Prot (2 proteins, 2 organisms):
- Homo sapiens (Human): CYP7B1, Cytochrome P450 7B1 (O75881; physiological direction left-to-right; experimental; PMID:24491228)
- Mus musculus (Mouse): Cyp7b1, Cytochrome P450 7B1 (Q60991; physiological direction left-to-right; by similarity)

Literature: PMID:24491228
